N(6),N(6)-dimethyl-L-lysyl(27)-[histone H3] (cpd42895) in ModelSEED biochemistry

Formed in:
- O2 + 2-Oxoglutarate + N(6),N(6),N(6)-trimethyl-L-lysyl(27)-[histone H3] <=> CO2 + Succinate + Formaldehyde + N(6),N(6)-dimethyl-L-lysyl(27)-[histone H3] (rxn54826)
- S-Adenosyl-L-methionine + N(6)-methyl-L-lysyl(27)-[histone H3] <=> S-Adenosyl-homocysteine + H+ + N(6),N(6)-dimethyl-L-lysyl(27)-[histone H3] (rxn54844)
- 2 S-Adenosyl-L-methionine + L-lysyl(27)-[histone H3] <=> 2 S-Adenosyl-homocysteine + 2 H+ + N(6),N(6)-dimethyl-L-lysyl(27)-[histone H3] (rxn55688)
Consumed in:
- O2 + 2-Oxoglutarate + N(6),N(6)-dimethyl-L-lysyl(27)-[histone H3] <=> CO2 + Succinate + Formaldehyde + N(6)-methyl-L-lysyl(27)-[histone H3] (rxn54827)
- S-Adenosyl-L-methionine + N(6),N(6)-dimethyl-L-lysyl(27)-[histone H3] <=> S-Adenosyl-homocysteine + H+ + N(6),N(6),N(6)-trimethyl-L-lysyl(27)-[histone H3] (rxn54845)
- 2 O2 + 2 2-Oxoglutarate + N(6),N(6)-dimethyl-L-lysyl(27)-[histone H3] <=> 2 CO2 + 2 Succinate + 2 Formaldehyde + L-lysyl(27)-[histone H3] (rxn56399)